Curated chemical-gene interactions, Comparative Toxicogenomics Database
Organism: Cavia porcellus

Interactions in context:
- GSTM1 protein results in decreased susceptibility to the compound (PMID 10661898)

Compound: 1,2-naphthoquinone (MeSH C040756)
